A KEGG ortholog group

## Functional classification
KEGG Orthology (KO) > Not Included in Pathway or Brite > Unclassified: signaling and cellular processes > Signaling proteins

The ortholog described above: ankyrin repeat domain-containing protein 49
KEGG ortholog K21439
Symbol: ANKRD49

## Genes in model organisms
Homo sapiens (human): ANKRD49
Mus musculus (house mouse): Ankrd49
Drosophila melanogaster (fruit fly): Dmel_CG4140
Caenorhabditis elegans (nematode): F26F4.12
Rattus norvegicus (rat): Ankrd49
Danio rerio (zebrafish): ankrd49

## References
Yang Y et al. Cloning and characterization of a potential transcriptional activator of human gamma-globin genes. Blood Cells Mol Dis 27:1-15 (2001) PMID:11162141
